Curated lipid reactions of one Homo sapiens enzyme (SwissLipids):

1. 1 17beta-estradiol + 1 UDP-alpha-D-glucuronate => 1 H+ + 1 UDP + 1 17beta-estradiol 3-O-(beta-D-glucuronate) (RHEA:52461)
2. 1 17beta-hydroxy-5alpha-androstan-3-one + 1 UDP-alpha-D-glucuronate => 1 H+ + 1 UDP + 1 5alpha-dihydrotestosterone 17-O-(beta-D-glucuronate) (RHEA:53001)
3. 1 UDP-alpha-D-glucuronate + 1 2-hydroxy-17beta-estradiol => 1 17beta-estradiol 2-O-(beta-D-glucuronate) + 1 H+ + 1 UDP (RHEA:53033)
4. 1 4-hydroxy-17beta-estradiol + 1 UDP-alpha-D-glucuronate => 1 4-hydroxy-17beta-estradiol 3-O-(beta-D-glucuronate) + 1 UDP + 1 H+ (RHEA:53037)
5. 1 4-hydroxy-17beta-estradiol + 1 UDP-alpha-D-glucuronate => 1 17beta-estradiol 4-O-(beta-D-glucuronate) + 1 UDP + 1 H+ (RHEA:53041)
6. 1 UDP-alpha-D-glucuronate + 1 2-hydroxy-17beta-estradiol => 1 H+ + 1 2-hydroxy-17beta-estradiol 3-O-(beta-D-glucuronate) + 1 UDP (RHEA:53005)
7. 1 estrone + 1 UDP-alpha-D-glucuronate => 1 estrone 3-O-(beta-D-glucuronate) + 1 UDP + 1 H+ (RHEA:52477)
8. 1 UDP-alpha-D-glucuronate + 1 2-hydroxyestrone => 1 2-hydroxyestrone 3-O-(beta-D-glucuronate) + 1 H+ + 1 UDP (RHEA:53049)
9. 1 4-hydroxyestrone + 1 UDP-alpha-D-glucuronate => 1 UDP + 1 H+ + 1 4-hydroxyestrone 3-O-(beta-D-glucuronate) (RHEA:53053)
10. 1 UDP-alpha-D-glucuronate + 1 4-hydroxyestrone => 1 estrone 4-O-(beta-D-glucuronate) + 1 UDP + 1 H+ (RHEA:53061)
11. 1 2-methoxyestrone + 1 UDP-alpha-D-glucuronate => 1 UDP + 1 2-methoxyestrone 3-O-(beta-D-glucuronate) + 1 H+ (RHEA:53065)
12. 1 UDP-alpha-D-glucuronate + 1 4-methoxyestrone => 1 H+ + 1 UDP + 1 4-methoxyestrone 3-O-(beta-D-glucuronate) (RHEA:53069)
13. 1 UDP-alpha-D-glucuronate + 1 2-methoxy-17beta-estradiol => 1 2-methoxy-17beta-estradiol 3-O-(beta-D-glucuronate) + 1 H+ + 1 UDP (RHEA:53073)
14. 1 4-methoxy-17beta-estradiol + 1 UDP-alpha-D-glucuronate => 1 H+ + 1 UDP + 1 4-methoxy-17beta-estradiol 3-O-(beta-D-glucuronate) (RHEA:53081)
15. 1 UDP-alpha-D-glucuronate + 1 5alpha-dihydrotestosterone 17-O-(beta-D-glucuronate) => 1 UDP + 1 H+ + 1 5alpha-dihydrotestosterone 17-O-[beta-D-glucuronosyl-(1->2)-glucuronate] (RHEA:53389)

Together, these records describe UGT1A8 (UDP-glucuronosyltransferase 1A8, Q9HAW9), Homo sapiens.